Organism: Bordetella petrii (strain ATCC BAA-461 / DSM 12804 / CCUG 43448 / CIP 107267 / Se-1111R)

Sub-pathway: AMP from ADP
Step 1 of 1: Adenylate kinase, gene adk (Bpet2673), UniProt A9IQ39, EC 2.7.4.3
  AMP + ATP = 2 ADP [RHEA:12973]
  Location: Cytoplasm
  Function: Catalyzes the reversible transfer of the terminal phosphate group between ATP and AMP. Plays an important role in cellular energy homeostasis and in adenine nucleotide metabolism.
  Evidence for the pathway: by sequence model

Sub-pathway: AMP from adenine
Step 1 of 1: Adenine phosphoribosyltransferase, gene apt (Bpet0461), UniProt A9I0U7, EC 2.4.2.7
  AMP + diphosphate = 5-phospho-alpha-D-ribose 1-diphosphate + adenine [RHEA:16609]
  Location: Cytoplasm
  Function: Catalyzes a salvage reaction resulting in the formation of AMP, that is energically less costly than de novo synthesis.
  Evidence for the pathway: by sequence model

Pathway: AMP biosynthesis via salvage pathway (purine metabolism) in Bordetella petrii (strain ATCC BAA-461 / DSM 12804 / CCUG 43448 / CIP 107267 / Se-1111R).
